Reaction: trans,trans-Farnesyl diphosphate <-> Diphosphate + cis-Muurola-3,5-diene (SABIO-RK)

Mentha piperita: cis-muuroladiene synthase (EC 4.2.3.67), Q5W283. Source: Cloning and functional characterisation of a cis-muuroladiene synthase from black peppermint (Menthaxpiperita) and direct evidence for a chemotype unable to synthesise farnesene (PMID 16083926).
  trans,trans-Farnesyl diphosphate => Diphosphate + cis-Muurola-3,5-diene; tissue leaf; cofactor Mg2+; recombinant; pH 7.2, 27 °C; kcat 0.18 s^-1, concentration(trans,trans-Farnesyl diphosphate) 0 to 3.6e-05 M, concentration(Mg2+) 0.005 M, Km(trans,trans-Farnesyl diphosphate) 1.91e-06 ± 1e-07 M